Relations of Homo sapiens LINC02724 in Comparative Toxicogenomics Database, through Pathway Commons

LINC02724 is affected by BKM120 [PMID 36139627]; S-(1,2-dichlorovinyl)-L-cysteine [PMID 35811015]; lipopolysaccharide [PMID 35811015]; sotorasib [PMID 36139627]; trametinib [PMID 36139627].